Curated chemical-gene interactions, Comparative Toxicogenomics Database
Organism: Macaca mulatta

Interactions in context:
- the compound inhibits the reaction [Glucose results in increased secretion of INS1 protein] (PMID 26563389)
- Sirolimus inhibits the reaction [the compound inhibits the reaction [Glucose results in increased secretion of INS1 protein]] (PMID 26563389)

Effects on cell and tissue processes:
- 8-Hydroxy-2-(di-n-propylamino)tetralin inhibits the reaction [the compound results in increased associative learning] (PMID 27289270)
- the compound results in increased associative learning (PMID 27289270)
- the compound results in increased behavioral response to cocaine (PMID 31941717)
- the compound inhibits the reaction [Dronabinol promotes the reaction [Heroin results in decreased response to heat]], in Tail (PMID 31464475)

Compound: Rimonabant (MeSH D000077285)
